Reactions and enzymes of one metabolic pathway
- transketolase (EC 2.2.1.1) [Homo sapiens TKTL1, TKTL2, TKT; Mus musculus Tktl1, Tktl2, Tkt; Saccharomyces cerevisiae S288C TKL1, TKL2; Escherichia coli K-12 tktA, tktB; Arabidopsis thaliana TKL-1, TKL-2; Bacillus subtilis subsp. subtilis str. 168 tkt]; formaldehyde transketolase (EC 2.2.1.3): sedoheptulose 7-phosphate + D-glyceraldehyde 3-phosphate = D-ribose 5-phosphate + D-xylulose 5-phosphate
   note: TPP-dependent enzyme (see R06863+R06861); natural substrates
   ids: KEGG R01641; MetaCyc 1TRANSKETO-RXN; BRENDA BR43957,BS320211
- fructose-bisphosphate aldolase (EC 4.1.2.13) [Homo sapiens ALDOA, ALDOB, ALDOC; Mus musculus Aldoa, Aldob, Aldoc; Saccharomyces cerevisiae S288C FBA1; Escherichia coli K-12 fbaB, fbaA; Arabidopsis thaliana FBA4, FBA5, FBA6, FBA7, FBA8, FBA1, FBA2, FBA3; Bacillus subtilis subsp. subtilis str. 168 fbaA]: sedoheptulose 1,7-bisphosphate = glycerone phosphate + D-erythrose 4-phosphate
   note: This is an alternative substrate reaction of E.C. 4.1.2.13.; natural substrates
   ids: KEGG R01829; MetaCyc SEDOBISALDOL-RXN; SABIO-RK 45; BRENDA BS1655
- diphosphate-fructose-6-phosphate 1-phosphotransferase (EC 2.7.1.90) [Arabidopsis thaliana PFP-BETA1, PFP-BETA2]: diphosphate + D-sedoheptulose 7-phosphate = phosphate + D-sedoheptulose 1,7-bisphosphate
   note: natural substrates
   ids: MetaCyc RXN-21730; BRENDA BS358007
- ribose-5-phosphate isomerase (EC 5.3.1.6) [Homo sapiens RPIA; Mus musculus Rpia; Saccharomyces cerevisiae S288C RKI1; Escherichia coli K-12 rpiA, rpiB; Arabidopsis thaliana RPI1, RPI2, RPI3, RPI4]: D-Ribose 5-phosphate = D-ribulose 5-phosphate
   note: natural substrates
   ids: KEGG R01056; MetaCyc RIB5PISOM-RXN; BRENDA BR237
- transketolase (EC 2.2.1.1) [Homo sapiens TKTL1, TKTL2, TKT; Mus musculus Tktl1, Tktl2, Tkt; Saccharomyces cerevisiae S288C TKL1, TKL2; Escherichia coli K-12 tktA, tktB; Arabidopsis thaliana TKL-1, TKL-2; Bacillus subtilis subsp. subtilis str. 168 tkt]; formaldehyde transketolase (EC 2.2.1.3): D-xylulose 5-phosphate + D-erythrose 4-phosphate = D-fructose 6-phosphate + D-glyceraldehyde 3-phosphate
   note: natural substrates
   ids: KEGG R01067,R01830; MetaCyc 2TRANSKETO-RXN; SABIO-RK 1337; BRENDA BS320170,BS320221,BS434641
- ribulose-phosphate 3-epimerase (EC 5.1.3.1) [Homo sapiens RPEL1, RPE; Mus musculus Rpe; Saccharomyces cerevisiae S288C RPE1; Escherichia coli K-12 rpe; Arabidopsis thaliana RPE; Bacillus subtilis subsp. subtilis str. 168 rpe]; D-erythrulose 4-phosphate isomerase (EC 5.3.1.34): D-ribulose 5-phosphate = D-xylulose 5-phosphate
   note: natural substrates
   ids: KEGG R01529; MetaCyc RIBULP3EPIM-RXN; SABIO-RK 62; BRENDA BR184
Gene names in square brackets are Swiss-Prot proteins with that EC number.

Pathway: pentose phosphate pathway (non-oxidative branch) II (MetaCyc pathway; reactions matched in BKMS-react)